Pathway figure: Model for the role of G1P3 and ISG12 in the modulation of IFNs antiviral response
Paper: Emerging Roles of FAM14 Family Members (G1P3/ISG 6–16 and ISG12/IFI27) in Innate Immunity and Cancer. Venugopalan Cheriyath, et al. J Interferon Cytokine Res. 2011 Jan;31(1):173-181. PMC6468951, FIG. 4
Candidate Homo sapiens genes, from OCR of the figure and alias matching: IFNA1, IFI27, IFI6

Caption: Model for the role of G1P3 and ISG12 in the modulation of IFNs antiviral response. In this model, G1P3 is induced at early time points after viral infection and serves to stabilize mitochondrial membrane potential, resist apoptosis, and sustain the production of IFNs through the RIG-I/MAVS pathway. ISG12 is induced at later time points of postinfection and destabilizes mitochondrial membrane potential, curtails RIG-I signaling, induces apoptosis, and downregulates IFNs production. IFN, interferon; RIG-I, RA inducible gene I.
